One carbon pool by folate in Cereibacter sphaeroides
Subsystem of Imam2013 - Metabolic network in Rhodobacter sphaeroides (iRsp1140) (BioModels MODEL1304240000), a genome-scale metabolic model of Cereibacter sphaeroides. It holds 1 reaction and 1 gene.

1. putative 5-formyltetrahydrofolate cyclo-ligase
   ATP + 5-Formyltetrahydrofolate => ADP + Orthophosphate + 5,10-Methenyltetrahydrofolate  (cytosol)
   Genes: RSP_1898